EC 2.1.1.55: tRNA (adenine-N(6)-)-methyltransferase

Class: Transferases (EC 2.-.-.-) > Transferring one-carbon groups (EC 2.1.-.-) > Methyltransferases (EC 2.1.1.-)
Reaction catalysed:
- an adenosine in tRNA + S-adenosyl-L-methionine = an N(6)-methyladenosine in tRNA + S-adenosyl-L-homocysteine + H(+)
